Brain Diseases, Metabolic, Inborn
Organism: Homo sapiens
Source: DisGeNet, disease

Members (4):
- FOLR1, GLUL, NDUFAF2, SCO2